Galactarate degradation in Escherichia coli O157:H7

Class: Carbohydrate acid metabolism

Sub-pathway: D-glycerate from galactarate
Step 2 of 3: 5-keto-4-deoxy-D-glucarate aldolase, gene garL (Z4478), UniProt Q8XAE3, EC 4.1.2.20
  5-dehydro-4-deoxy-D-glucarate = 2-hydroxy-3-oxopropanoate + pyruvate [RHEA:27726]
  2-dehydro-3-deoxy-D-glucarate = 2-hydroxy-3-oxopropanoate + pyruvate [RHEA:10268]
  Cofactors: Mg(2+)
  Function: Catalyzes the reversible retro-aldol cleavage of both 5-keto-4-deoxy-D-glucarate and 2-keto-3-deoxy-D-glucarate to pyruvate and tartronic semialdehyde.
  Evidence for the pathway: by sequence model
